LCAT (Homo sapiens): relations recorded in Recon X
These relations were computed from reaction records, so a cited paper may support only one of the underlying steps.

LCAT catalyses a step that follows the step catalysed by ABCA1 [PMID 4847537, 10655069, 11435418, 11966470, 12600718, 15983222 and 2 more]; ABCB4 [PMID 4335615, 4340992, 7912658, 9829992, 11435418, 11826283 and 3 more]; LIPA [PMID 11435418, 11966470].
LCAT catalyses a step that precedes the step catalysed by LIPA [PMID 11435418, 11966470].
LCAT controls consumption of 1,2-diacyl-sn-glycero-3-phosphocholine(1+) [PMID 4847537, 11435418, 11966470]; cholesterol [PMID 4335615, 4340992, 4847537, 9829992, 11435418, 11966470].
LCAT controls production of cholesteryl ester [PMID 4335615, 4340992, 4847537, 9829992, 11435418, 11966470]; lysophosphatidylcholine [PMID 11435418, 11966470].